EC 3.2.1.15: polygalacturonase (BRENDA) (part 3 of 10)
Reaction: Random hydrolysis of (1->4)-alpha-D-galactosiduronic linkages in pectate and other galacturonans

Protein in Botrytis cinerea: Pers. [Schejter 1988]; E-200 PERS [Urbanek 1975]; studied in [Deuel 1958, Cabanne 2002, Deytieux-Belleau 2008, Farina 2009]; pg2 (Q4G495), pg1 (Q4G496), pg3 (Q9Y7V9), pg4 (Q9Y7W0), pg5 (Q9Y7W1), pg6 (Q9Y7W2) [Joubert 2007]; isozymes BcPG2, BcPG3, BcPG4, and BcPG6 [Zhang 2014]
Natural substrates and products in Botrytis cinerea: the enzyme is involved in the rotting and maceration of fresh fruit and vegetables [Schejter 1988]
Substrates and products in Botrytis cinerea: polygalacturonate + H2O -> oligogalacturonates [Schejter 1988, Urbanek 1975, Deuel 1958, Cabanne 2002]; alpha-D-galacturonosyl-(1,4)-O-alpha-D-galacturonate + H2O -> D-galacturonic acid (at 14% of the activity with polypectate) [Urbanek 1975]; alpha-D-galacturonosyl-(1,4)-O-alpha-D-galacturonosyl-(1,4)-O-alpha-D-galacturonate + H2O -> digalacturonic acid + galacturonate (52% of the activity with polypectate) [Urbanek 1975]; alpha-D-galacturonosyl-(1,4)-O-alpha-D-galacturonosyl-(1,4)-O-alpha-D-galacturonosyl-(1,4)-O-alpha-D-galacturonate + H2O -> alpha-D-galacturonosyl-(1,4)-O-alpha-D-galacturonosyl-(1,4)-O-alpha-D-galacturonate + D-galacturonate (79% of the activity with polypectate) [Urbanek 1975]; polypectate + H2O -> ? (oligogalacturonides gradually disappear with the reaction time, so that monogalacturonic acid remains as the only product of the hydrolysis) [Urbanek 1975]; alpha-D-galacturonosyl-(1,4)-O-alpha-D-galacturonate + H2O -> D-galacturonic acid [Deuel 1958]; alpha-D-galacturonosyl-(1,4)-O-alpha-D-galacturonosyl-(1,4)-O-alpha-D-galacturonate + H2O -> digalacturonic acid + galacturonate [Deuel 1958]; polygalacturonic acid + H2O -> ? [Joubert 2007]
Inhibitors (-) in Botrytis cinerea: Pectin [Schejter 1988]; PCMB [Urbanek 1975]; Tetranitromethane [Urbanek 1975]; Urea [Urbanek 1975]; CaCl2 (probably by calcium chelation of polygalacturonic acid) [Cabanne 2002]; polygalacturonase-inhibiting protein 1 (coinfiltration of Vitis vinifera polygalacturonase-inhibiting protein 1 and PG2 results in a substantial reduction of the symptoms inflicted by the activity of PG2 in planta. In vitro, the inhibitor neither inhibits PG2 activity nor alters the degradation profile of polygalacturonic acid by PG2 and does not physically interact with PG2) [Joubert 2007]; increased resistance of tobacco polygalacturonase plants is abolished by auxin [Deytieux-Belleau 2008]; protein PPGIP2 (polygalacturonase-inhibiting protein 2 from Phaseolus vulgaris, is an efficient inhibitor of fungal polygalacturonases. Overall sequence conservation of PGIP2 and minor variation at specific sites is necessary for high-affinity recognition of different fungal polygalacturonases) [Farina 2009]
Specific activity in Botrytis cinerea: 2049 µmol/min/mg [Urbanek 1975]; 1.25 µmol/min/mg [Cabanne 2002]
Function in Botrytis cinerea: physiological function (infiltration of the enzyme into Arabidopsis thaliana induces a necrotic response mediated via recognition of the enzyme by resposiveness to Bortrytis polygalacturonases 1, RBPG1, a leucine-rich repeat receptor-like protein, AtRLP42, which acts as a microbe-associated molecular pattern receptor. Most sever effects occur in Arabidopsis thaliana accessions Col-0, Kas-1, and Kas-2, but not in accessions Br-0 and Est-0, but responsiveness is a dominant trait, detailed genetic analysis of accession responsiveness to the different isozymes, overview. RBPG1 homologues physically interact with isozyme BcPG3 and Arabidopsis leucine-rich repeat receptor-like protein, SOBIR1) [Zhang 2014]
Source tissue in Botrytis cinerea: culture medium [Urbanek 1975]; cell culture (liquid culture) [Cabanne 2002]
Variants in Botrytis cinerea: D192A (PG2 mutant causes no symptoms, lacks PG activity and is unable to cause symptoms in plant tissue upon infiltration) [Joubert 2007]; D203A (PG1 mutant, causes chlorotic symptoms with scattered yellow or brown patches to a similar extent as the wild-type PG1) [Joubert 2007]
Subunits in Botrytis cinerea: monomer (1 * 56800, polygalacturonase II, SDS-PAGE) [Schejter 1988]; monomer (1 * 34600, polygalacturonase I, SDS-PAGE) [Schejter 1988]; x * 52000, SDS-PAGE [Cabanne 2002]
Molecular weight in Botrytis cinerea: 34100 Da (polygalacturonase I, gel filtration) [Schejter 1988]; 34600 Da (1 * 34600, polygalacturonase I, SDS-PAGE) [Schejter 1988]; 56200 Da (polygalacturonase II, gel filtration) [Schejter 1988]; 56800 Da (1 * 56800, polygalacturonase II, SDS-PAGE) [Schejter 1988]; 52000 Da (x * 52000, SDS-PAGE) [Cabanne 2002]
pH optimum in Botrytis cinerea: 4 (polygalacturonase II) [Schejter 1988]; 4.5 (polygalacturonase I) [Schejter 1988]; 4.5 [Cabanne 2002]
pI in Botrytis cinerea: 6.9 (isoelectric focusing) [Cabanne 2002]
Cloning in Botrytis cinerea: PG1 and mutated form of PG1 transiently expressed in leaves of Nicotiana benthamiana. Coexpression of pgg2 and the pgip1 gene from Vitis vinifera in Nicotiana benthamiana [Joubert 2007]; PG2 and mutated form of PG2 transiently expressed in leaves of Nicotiana benthamiana. Coexpression of pgg2 and the pgip1 gene from Vitis vinifera in Nicotiana benthamiana. PG2-D192A mutant produced in Pichia pastoris [Joubert 2007]; PG3 transiently expressed in leaves of Nicotiana benthamiana [Joubert 2007]; PG4 transiently expressed in leaves of Nicotiana benthamiana [Joubert 2007]; PG5 transiently expressed in leaves of Nicotiana benthamiana [Joubert 2007]; PG6 transiently expressed in leaves of Nicotiana benthamiana [Joubert 2007]; expressed in Nicotiana tabacum and Arabidopsis thaliana [Deytieux-Belleau 2008]; expression of 10xMyc-tagged isozyme BcPG3 in Nicotiana benthamiana, Arabidopsis thaliana protein RBPG1 and its homologues form with isozyme BcPG3 when co-expressed in Nicotiana benthamiana [Zhang 2014]
Purification in Botrytis cinerea: polygalacturonase I and II [Schejter 1988]; PG II [Cabanne 2002]
Application in Botrytis cinerea: agriculture (PG1 causes chlorosis and the development of yellow or brown patches scattered over the infiltrated area of the leaf) [Joubert 2007]; agriculture (PG2 causes the most severe symptoms like necrosis and tissue collapse as compared to other PGs) [Joubert 2007]; agriculture (PG3 cause no symptoms) [Joubert 2007]; agriculture (PG4 causes chlorosis and the development of yellow or brown patches scattered over the infiltrated area of the leaf similar to PG1) [Joubert 2007]; agriculture (PG5 causes chlorosis and the development of yellow or brown patches scattered over the infiltrated area of the leaf similar to PG1) [Joubert 2007]; agriculture (PG6 cause no symptoms) [Joubert 2007]; tobacco and Arabidopsis polygalacturonase plants inoculated with Botrytis cinerea are more resistant to microbial pathogens and have constitutively activated defense responses [Deytieux-Belleau 2008]
Names used in Botrytis cinerea: endopolygalacturonase [Cabanne 2002, Joubert 2007, Zhang 2014]; PG II [Cabanne 2002]; PG1 [Joubert 2007]; PG2 [Joubert 2007]; PG3 [Joubert 2007]; PG4 [Joubert 2007]; PG5 [Joubert 2007]; PG6 [Joubert 2007]; endo-polygalacturonase [Deytieux-Belleau 2008, Farina 2009]

Protein in Penicillium sp. 'occitanis': studied in [Sassi 2016, Tounsi 2016]
Substrates and products in Penicillium sp. 'occitanis': pectin + H2O -> ? [Sassi 2016]; polygalacturonate + H2O -> oligogalacturonic acid + digalacturonic acid + trigalacturonic acid [Sassi 2016]; apple pectin + H2O -> ? (47.25% activity compared to polygalacturonate) [Tounsi 2016]; citrus pectin + H2O -> ? (28% esterified citrus pectin is hydrolyzed with 52.5% activity compared to polygalacturonate, 75% esterified citrus pectin is hydrolyzed with 29.75% activity compared to polygalacturonate, and 90% esterified citrus pectin is hydrolyzed with 17.5% activity compared to polygalacturonate) [Tounsi 2016]; polygalacturonate + H2O -> tetragalacturonate + trigalacturonate (very high specific activity (100% activity)) [Tounsi 2016]
Metals and ions in Penicillium sp. 'occitanis': Mg2+ (132.9% activity at 1 mM) [Sassi 2016]; Ca2+ (123.5% activity at 2 mM) [Tounsi 2016]
Activators (+) in Penicillium sp. 'occitanis': Urea (122% activity at 5 mM) [Sassi 2016]; EDTA (118% activity at 10 mM) [Tounsi 2016]; Urea (112.5% activity at 5 mM) [Tounsi 2016]
Inhibitors (-) in Penicillium sp. 'occitanis': Ba2+ (complete inhibition at 2 mM) [Sassi 2016]; Ca2+ (64.9% residual activity at 2 mM) [Sassi 2016]; Co2+ (0.31% residual activity at 2 mM) [Sassi 2016]; Cu2+ (2.48% residual activity at 2 mM) [Sassi 2016]; diethyl dicarbonate (complete inhibition at 0.1% (w/v)) [Sassi 2016]; EDTA (80% residual activity at 2 mM) [Sassi 2016]; Fe2+ (16.45% residual activity at 2 mM) [Sassi 2016]; K+ (87.5% residual activity at 2 mM) [Sassi 2016]; Mn2+ (complete inhibition at 1 mM) [Sassi 2016]; iodoacetamide, iodoacetate, dithiothreitol, 2-mercaptoethanol and Triton-X100 have no significant effect on enzyme activity [Sassi 2016]; Na+ (84.4% residual activity at 2 mM) [Sassi 2016]; SDS (70.4% residual activity at 0.5% (w/v)) [Sassi 2016]; 2-mercaptoethanol (67.5% residual activity at 10 mM) [Tounsi 2016]; Ba2+ (62.87% residual activity at 10 mM) [Tounsi 2016]; Ca2+ (71.37% residual activity at 10 mM) [Tounsi 2016]; Cu2+ (complete inhibition at 10 mM) [Tounsi 2016]; Fe2+ (84.63% residual activity at 10 mM) [Tounsi 2016]; Hg2+ (complete inhibition at 10 mM) [Tounsi 2016]; Mg2+ (61.24% residual activity at 10 mM) [Tounsi 2016]; Mn2+ (complete inhibition at 10 mM) [Tounsi 2016]; not affected by K+ [Tounsi 2016]; Na+ (93.5% residual activity at 10 mM) [Tounsi 2016]; SDS (complete inhibition at 5 mM) [Tounsi 2016]; Zn2+ (80.9% residual activity at 5 mM) [Tounsi 2016]
Subunits in Penicillium sp. 'occitanis': x * 42000, SDS-PAGE [Sassi 2016]; x * 45000, SDS-PAGE [Tounsi 2016]
pH optimum in Penicillium sp. 'occitanis': 6 [Sassi 2016]; 5.5 [Tounsi 2016]
pH range in Penicillium sp. 'occitanis': 4-9 (about 5% activity at pH 4.0, about 70% activity at pH 5.0, 100% activity at pH 6.0, about 85% activity at pH 7.0, about 50% activity at pH 8.0, about 5% activity at pH 9.0) [Sassi 2016]
Temperature optimum in Penicillium sp. 'occitanis': 35 °C [Sassi 2016]; 70 °C [Tounsi 2016]
Temperature range in Penicillium sp. 'occitanis': 25-50 °C (about 40% activity at 25°C, about 70% activity at 30°C, 100% activity at 35°C, about 80% activity at 40°C, about 40% activity at 50°C) [Sassi 2016]
pH stability in Penicillium sp. 'occitanis': 4-9 (the enzyme retains more than 80% activity after 24 h incubation at pH 4.0-9.0) [Sassi 2016]; 4-8 (the enzyme remains stable for 24 h at pH 4.0-8.0) [Tounsi 2016]
Thermal stability in Penicillium sp. 'occitanis': 30-50 °C (the enzyme retains about 90%, 80%, 75% and 10% activity after 7 h at 30°C, 35°C, 40°C, and 50°C, respectively) [Sassi 2016]; 40-60 °C (the enzyme remains stable for 2 h at 40°C and loses about 40% an 90% of its initial activity after 2 h at 50°C and 60°C, respectively. The enzyme is completely inactive after 3 h at 60 or 70°C) [Tounsi 2016]
Purification in Penicillium sp. 'occitanis': anion exchange column chromatography [Sassi 2016]; Mono Q column chromatography, high performance liquid chromatography and Shodex KW-802.5 gel filtration [Tounsi 2016]
Application in Penicillium sp. 'occitanis': food industry (the enzyme is used for juice clarification of pear, banana and citrus) [Sassi 2016]; food industry (the enzyme is able to enhance the clarification of citrus juice) [Tounsi 2016]
Names used in Penicillium sp. 'occitanis': endo-polygalacturonase [Sassi 2016, Tounsi 2016]; PG2 [Sassi 2016]; PGase [Sassi 2016, Tounsi 2016]; PG1 [Tounsi 2016]

Protein in Thermoascus aurantiacus: studied in [Martins 2007, Da Silva Martins 2012, Martins 2013]
Natural substrates and products in Thermoascus aurantiacus: pectin + H2O -> ? (citrus pectin with 26% and 92% degree of esterification, and apple pectin) [Martins 2013]; polygalacturonan + H2O -> ? [Martins 2013]
Substrates and products in Thermoascus aurantiacus: the purified enzyme is an endo/exo-enzyme, releasing mono, di- and tri-galacturonic acids within 10 min of hydrolysis [Martins 2007]; pectin + H2O -> ? (citrus or apple pectin, highest enzyme activity with citrus pectin) [Martins 2007]; polygalacturonic acid + H2O -> ? [Martins 2007]; polygalacturonase is an endo/exoenzyme, cf. EC 3.2.1.67 [Martins 2013]
Metals and ions in Thermoascus aurantiacus: Ag+ (slightly stimulates) [Martins 2007]; K+ (slightly stimulates) [Martins 2007]; Ca2+ has no effect [Martins 2007]; no effect by K+ and poor effects by Ca2+ and Fe3+ at 2 mM [Martins 2013]
Inhibitors (-) in Thermoascus aurantiacus: EDTA (2 mM inhibits 25% of enzyme activity) [Martins 2007]; Hg2+ (2 mM inhibits 100% of enzyme activity) [Martins 2007]; Mg2+ (2 mM inhibits 7% of enzyme activity) [Martins 2007]; Mn2+ (2 mM inhibits 75% of enzyme activity) [Martins 2007]; Zn2+ (2 mM inhibits 50% of enzyme activity) [Martins 2007]; Ag+ (18% inhibition) [Martins 2013]; EDTA (27% inhibition) [Martins 2013]; Hg2+ (complete inhibition) [Martins 2013]; Mg2+ (24% inhibition) [Martins 2013]; Mn2+ (77% inhibition) [Martins 2013]; Zn2+ (59% inhibition) [Martins 2013]
KM in Thermoascus aurantiacus: 1.58 mg/ml with polygalacturonan at pH 5.5, 60°C [Martins 2013]
Specific activity in Thermoascus aurantiacus: 5000 µmol/min/mg (13.7fold purified enzyme) [Martins 2007]; 5351.50 U/mg, one unit of enzyme activity is defined as the amount of enzyme that reduced the initial viscosity by 50% per minute, pH 5.5, 60°C, substrate pectin, purified enzyme [Martins 2013]
Source tissue in Thermoascus aurantiacus: enzyme production by submerged fermentation, highest enzyme activity with cultivation at 45°C and initial pH 5.5 [Da Silva Martins 2012]; on solid-state fermentation carried out in culture media containing sugar cane bagasse and orange bagasse in proportions of 30% and 70% w/w at 45°C for 4 days [Martins 2013]
Subunits in Thermoascus aurantiacus: x * 30000, SDS-PAGE [Martins 2007]; x * 29300, SDS-PAGE [Martins 2013]
Molecular weight in Thermoascus aurantiacus: 30000 Da (x * 30000, SDS-PAGE) [Martins 2007]; 29300 Da (x * 29300, SDS-PAGE) [Martins 2013]
pH optimum in Thermoascus aurantiacus: 5.5 [Martins 2007]; 5 [Da Silva Martins 2012]; 4.5-5.5 [Martins 2013]
pH range in Thermoascus aurantiacus: 3-10 (the enzyme shows the highest activity between pH 4.5 and pH 5.5, and more than 80% between pH 5.0 and pH 6.5. At pH 3.0-4.5, the enzyme shows about 73% activity, at pH 10.0 44% activity) [Martins 2013]
Temperature optimum in Thermoascus aurantiacus: 65 °C [Martins 2007]; 60 °C [Da Silva Martins 2012]; 60-65 °C [Martins 2013]
pI in Thermoascus aurantiacus: 7.8 (isoelectric focusing) [Martins 2007]; 6.6 (isoelectric focusing) [Martins 2013]
pH stability in Thermoascus aurantiacus: 5-6.5 (in the absence of substrate, the purified enzyme is stable in a narrow pH range, with 100% stability at 5.0, although 55% of this activity is retained at pH 6.5. It maintains 33% of initial activity at pH 9.0) [Martins 2007]; 3-4.5 (purified enzyme, 25°C, 24 h, stable at) [Da Silva Martins 2012]
Thermal stability in Thermoascus aurantiacus: 50 °C (the purified enzyme is 100% stable at 50°C for 1 h, half-life of 10 min at 60°C. At 60°C, enzymatic activity decreases to only 20% of original activity after 1 h) [Martins 2007]; 55 °C (purified enzyme, pH 5.5, without substrate, 1 h, stable) [Da Silva Martins 2012]; 50-60 °C (purified enzyme, completely stable for 1 h at 50°C. At 55°C and 60°C, the activity decreases by 55% and 90%, respectively. After 50 min inactivation at 60°C) [Martins 2013]
Purification in Thermoascus aurantiacus: to apparent homogeneity, 21fold, by gel filtration and cation-exchange chromatography [Martins 2007]; native enzyme 89.2fold by gel filtration and cation exchange chromatography to homogeneity [Martins 2013]
Names used in Thermoascus aurantiacus: endo-PG [Martins 2007, Martins 2013]; endo-polygalacturonase [Martins 2007, Martins 2013]; Exo-PG [Martins 2007]; exo-polygalacturonase [Martins 2007]; poly-[1,4-alpha-D-galacturonide] glycanohydrolase [Da Silva Martins 2012]

Protein in Saccharomyces fragilis: studied in [Schejter 1988, Lim 1980, Rexova-Benkova 1980, Deuel 1958, Zheng 1992]; i.e. Kluyveromyces fragilis [Sakai 1984a]
Substrates and products in Saccharomyces fragilis: polygalacturonate + H2O -> oligogalacturonates [Schejter 1988, Sakai 1984a, Lim 1980, Rexova-Benkova 1980, Deuel 1958, Zheng 1992]; protopectin + H2O -> highly polymerized pectin [Sakai 1984a]; macerating activity towards potato and carrot tissues [Lim 1980]; pectic acid + H2O -> galacturonic acid oligomers [Lim 1980]
Inhibitors (-) in Saccharomyces fragilis: Ag+ [Sakai 1984a]; Ba2+ [Sakai 1984a]; Ca2+ [Sakai 1984a]; Hg+ [Sakai 1984a]; Hg2+ [Sakai 1984a]; Pb2+ [Sakai 1984a]; Hg2+ (HgCl2) [Lim 1980]; Mn2+ (MnCl2) [Lim 1980]; PCMB [Lim 1980]; Tris [Lim 1980]
KM in Saccharomyces fragilis: slight increase of Km-value by immobilization [Rexova-Benkova 1980]
Specific activity in Saccharomyces fragilis: 130 µmol/min/mg (isoenzyme II) [Lim 1980]; 134.3 µmol/min/mg (isoenzyme III) [Lim 1980]; 145 µmol/min/mg (isoenzyme I) [Lim 1980]
Post-translational modification in Saccharomyces fragilis: glycoprotein (contains 3.2% sugar) [Sakai 1984a]; glycoprotein (isoenzyme I contains 0.8% mannose, isoenzyme II contains 0.9% mannose, isoenzyme III contains 3.7% mannose. The neutral sugar of the three enzymes is mainly mannose) [Lim 1980]
Subunits in Saccharomyces fragilis: x * 50000, isoenzyme II, SDS-PAGE [Lim 1980]; x * 46000, isoenzyme I, SDS-PAGE [Lim 1980]; x * 30000, isoenzyme III, SDS-PAGE [Lim 1980]
Molecular weight in Saccharomyces fragilis: 33000 Da (gel filtration) [Sakai 1984a]; 30000 Da (x * 30000, isoenzyme III, SDS-PAGE) [Lim 1980]; 46000 Da (x * 46000, isoenzyme I, SDS-PAGE) [Lim 1980]; 50000 Da (x * 50000, isoenzyme II, SDS-PAGE) [Lim 1980]
pH optimum in Saccharomyces fragilis: 4-5 [Lim 1980]; 5 [Lim 1980]; 4.3 (soluble and immobilized enzyme) [Rexova-Benkova 1980]
pH range in Saccharomyces fragilis: 3-5 (pH 3.0: about 40% of maximal activity, pH 5.0: about 50% of maximal activity) [Lim 1980]
Temperature optimum in Saccharomyces fragilis: 55 °C [Sakai 1984a]; 50 °C [Lim 1980]
Temperature range in Saccharomyces fragilis: 40-60 °C (about 60% of maximal activity at 40°C and at 60°C) [Lim 1980]
pH stability in Saccharomyces fragilis: 4-7 (37°C, 30 min, stable) [Sakai 1984a]; 5 (30°C, stable) [Sakai 1984a]; 3.5-6 (30°C, 20 h, stable) [Lim 1980]
Thermal stability in Saccharomyces fragilis: 30 °C (pH 5.0, stable up to) [Sakai 1984a]; 55 °C (30 min, 50% loss of activity) [Sakai 1984a]; 70 °C (30 min, complete loss of activity) [Sakai 1984a]; 50 °C (pH 5.0, 15 min, stable up to) [Lim 1980]; 50 °C (pH 5.0, 15 min, complete loss of activity) [Lim 1980]; 30 °C (2 h, soluble and immobilized enzyme, stable) [Rexova-Benkova 1980]; 40 °C (2 h, soluble and immobilized enzyme, 25% loss of activity) [Rexova-Benkova 1980]; 50 °C (2 h, soluble and immobilized enzyme, complete inactivation) [Rexova-Benkova 1980]
Purification in Saccharomyces fragilis: isoenzyme I, II and III [Lim 1980]

Protein in Saccharomyces cerevisiae: SSM52 [Hirose 1999]; studied in [Gainvors 2000, van Wyk 2010]; IM1-8b [Blanco 1998]; CECT1389 [Blanco 1994]; strains BY4742, Sigma1278b, CENPK42, TCY1, FY23, L2323, VIN13,and W303 [Louw 2010]; PGU1 (P47180) (gene PGU1) [Eschstruth 2011]
Natural substrates and products in Saccharomyces cerevisiae: polygalacturonate + H2O -> oligogalacturonates [Louw 2010, van Wyk 2010]
Substrates and products in Saccharomyces cerevisiae: polygalacturonate + H2O -> oligogalacturonates [Hirose 1999, Gainvors 2000, Blanco 1998, Blanco 1994]; pectin + H2O -> ? [Louw 2010]; polygalacturonic acid + H2O -> galacturonic acid + ? [Eschstruth 2011]
Inhibitors (-) in Saccharomyces cerevisiae: galacturonate [Blanco 1994]; Hg2+ (HgCl2) [Blanco 1994]; phosphoric acid [Blanco 1994]
Function in Saccharomyces cerevisiae: comparison of endo-polygalacturonase from Saccharomyces cerevisiae with the enzyme from Saccharomyces paradoxus after overexpression in Saccharomyces cerevisiae under wine production conditions, overview. The higher activity of Saccharomyces paradoxus strains under laboratory conditions might be due to a different regulation mechanism rather than to a different sequence of gene PGU1. ScPgu1 displayed higher Km and Vmax than SpPgu1 thereby showing a slightly lower affinity for the substrate but a twofold stronger activity under optimal conditions [Eschstruth 2011]
Expression in Saccharomyces cerevisiae: up-regulated (the activation of transcription of endopolygalacturonase encoded by the PGU1 gene by galactose is strain specific independent of the strain being an industrial or a domesticated one) [Louw 2010]
Localisation in Saccharomyces cerevisiae: extracellular [Hirose 1999, Blanco 1994]
Post-translational modification in Saccharomyces cerevisiae: glycoprotein (putative glycosylation sites at Asn294 and Asn306) [Hirose 1999]; glycoprotein (N-linked carbohydrate moiety) [Gainvors 2000]; glycoprotein (two potential glycosylation points at residues 318 and 330) [Blanco 1998]
Subunits in Saccharomyces cerevisiae: monomer (1 * 44000, SDS-PAGE) [Hirose 1999]
Molecular weight in Saccharomyces cerevisiae: 44000 Da (1 * 44000, SDS-PAGE) [Hirose 1999]; 45000 Da (gel filtration) [Hirose 1999]
pH optimum in Saccharomyces cerevisiae: 4 [Hirose 1999]; 6 [Hirose 1999]; 5.5 [Blanco 1994]; 4.5 [Eschstruth 2011]
pH range in Saccharomyces cerevisiae: 4-7 (pH 4.0: about 35% of maximal activity, pH 7.0: about 80% of maximal activity) [Hirose 1999]; 4.3-6 (about 85% of maximal activity at pH 4.3 and pH 6.0) [Blanco 1994]; 3.5-4.5 (79% of maximal activity at pH 3.5, maximal activity at pH 4.5) [Eschstruth 2011]
Temperature optimum in Saccharomyces cerevisiae: 45 °C [Hirose 1999, Blanco 1994, Eschstruth 2011]; 25 °C [Gainvors 2000]
Temperature range in Saccharomyces cerevisiae: 30-55 °C (30°C: about 55% of maximal activity, 55°C: about 60% of maximal activity) [Hirose 1999]; 20-60 °C (20°C: about 40% of maximal activity, 60°C: about 25% of maximal activity) [Blanco 1994]; 25-45 °C (30% of maximal activity at 25°C, maximal activity at 45°C) [Eschstruth 2011]
Thermal stability in Saccharomyces cerevisiae: 20-50 °C (stable) [Blanco 1994]; 60 °C (inactivation in 20 min) [Blanco 1994]
Cloning in Saccharomyces cerevisiae: expressed in Saccharomyces cerevisiae strains UCLMS-1, -3 and -4, while strains Collection Cepage Cabernet and L2226 do not show any transcription of the gene after integration [van Wyk 2010]; overexpression in Saccharomyces cerevisiae strain VIN13, which is itself completely devoid of endo-polygalacturonase activity, and secretion to the medium [Eschstruth 2011]
Purification in Saccharomyces cerevisiae: partial [Blanco 1994]
Names used in Saccharomyces cerevisiae: endo-PG [Louw 2010, van Wyk 2010]; endopolygalacturonase [Louw 2010, van Wyk 2010]; endo-polygalacturonase [Eschstruth 2011]; pectinase [Eschstruth 2011]; Pgu1 [Eschstruth 2011]; ScPgu1 [Eschstruth 2011]

Protein in Rhizopus arrhizus: studied in [Schejter 1988, Deuel 1958, Mertens 2011]; NBRC 4707 [Saito 2004]; strain 99880 [Mertens 2008]; G6F64_004342 (Q5W9U0) [Mertens 2016]
Substrates and products in Rhizopus arrhizus: polygalacturonate + H2O -> oligogalacturonates [Schejter 1988, Deuel 1958]; polygalacturonate + H2O -> oligogalacturonides [Saito 2004]; polygalacturonic acid + H2O -> ? [Mertens 2008]; hexagalacturonate + H2O -> trigalacturonate [Mertens 2016]; pentagalacturonate + H2O -> trigalacturonate + digalacturonate + tetragalacturonate + galacturonate [Mertens 2016]; polygalacturonate + H2O -> trigalacturonate [Mertens 2016]; tetragalacturonate + H2O -> trigalacturonate + galacturonate [Mertens 2016]; trigalacturonate + H2O -> ? [Mertens 2016]
Inhibitors (-) in Rhizopus arrhizus: Digalacturonate (competitive inhibition) [Mertens 2016]
Ki in Rhizopus arrhizus: 0.0767 mM for Digalacturonate (at pH 4.0 and 30°C) [Mertens 2016]
KM in Rhizopus arrhizus: 0.0099 mM for hexagalacturonate (at pH 4.0 and 30°C) [Mertens 2016]; 0.0365 mM for pentagalacturonate (at pH 4.0 and 30°C) [Mertens 2016]; 0.0681 mM for tetragalacturonate (at pH 4.0 and 30°C) [Mertens 2016]; 0.149 mM for trigalacturonate (at pH 4.0 and 30°C) [Mertens 2016]
kcat in Rhizopus arrhizus: 8.6 s-1 for trigalacturonate (at pH 4.0 and 30°C) [Mertens 2016]; 27.4 s-1 for tetragalacturonate (at pH 4.0 and 30°C) [Mertens 2016]; 35.8 s-1 for pentagalacturonate (at pH 4.0 and 30°C) [Mertens 2016]; 45.7 s-1 for hexagalacturonate (at pH 4.0 and 30°C) [Mertens 2016]
Function in Rhizopus arrhizus: evolution (the ancestral form of polygalacturonase in Rhizopus is endolytic, and exolytic function evolved later, phylogenetic tree of endo-and exolytic polygalacturonases in Rhizopus oryzae, overview) [Mertens 2011]
Localisation in Rhizopus arrhizus: extracellular [Saito 2004]
Post-translational modification in Rhizopus arrhizus: glycoprotein (the enzyme contains N-linked carbohydrates) [Saito 2004]; glycoprotein [Mertens 2011]
Subunits in Rhizopus arrhizus: x * 31000, SDS-PAGE [Saito 2004]; x * 40000-42000, dependent on isozymes, sequence calculations, overview [Mertens 2011]
Molecular weight in Rhizopus arrhizus: 31000 Da (x * 31000, SDS-PAGE) [Saito 2004]
pH optimum in Rhizopus arrhizus: 4.5 [Saito 2004]; 4-5 [Mertens 2011]
pH range in Rhizopus arrhizus: 3-8 (activity range, dependent on isozymes) [Mertens 2011]
Temperature optimum in Rhizopus arrhizus: 45 °C [Saito 2004]; 30-40 °C [Mertens 2011]
Temperature range in Rhizopus arrhizus: 20-80 °C (activity range, dependent on isozymes) [Mertens 2011]
pH stability in Rhizopus arrhizus: 4-6 (30 min, stable) [Saito 2004]
Thermal stability in Rhizopus arrhizus: 55 °C (30 min, loses activity above) [Saito 2004]
Cloning in Rhizopus arrhizus: expressed in Pichia pastoris [Mertens 2008]; phylogenetic tree of endo-and exolytic polygalacturonases in Rhizopus oryzae, recombinant expression in Pichia pastoris, subcloning in Escherichia coli strain TOP10 [Mertens 2011]
Application in Rhizopus arrhizus: 18 polygalacturonase genes identified in strain 99-880. Ancestral form of polygalacturonase in fungi is endolytic and exolytic function evolved later [Mertens 2008]
Names used in Rhizopus arrhizus: endo-polygalacturonase [Mertens 2008, Mertens 2016]; endo-PG [Mertens 2011]; endoPG [Mertens 2016]; RPG1 [Mertens 2016]

References:
[Schejter 1988] Schejter, A.; Marcus, L. Isozymes of pectinesterase and polygalacturonase from Botrytis cinerea Pers. (1988), Methods Enzymol., 161, 366-373.
[Sakai 1984a] Sakai, T.; Okushima, M.; Yoshitake, S. Purification, crystallization and some properties of endopolygalacturonase from Kluyveromyces fragilis (1984), Agric. Biol. Chem., 48, 1951-1961.
[Lim 1980] Lim, J.; Yamasaki, Y.; Suzuki, Y.; Ozawa, J. Multiple forms of endo-polygalacturonase from Saccharomyces fragilis (1980), Agric. Biol. Chem., 44, 473-480.
[Rexova-Benkova 1980] Rexova-Benkova, L.; Mrackova, M.; Babor, K. endo-D-Galacturonase immobilized by a covalent binding to hydroxylalkyl methacrylate gels. Preparation and properties (1980), Collect. Czech. Chem. Commun., 45, 163-168.
[Urbanek 1975] Urbanek, H.; Zalewska-Sobczak, J.A. Polygalacturonase of Botrytis cinerea E-200 Pers (1975), Biochim. Biophys. Acta, 377, 402-409.
[Deuel 1958] Deuel, H.; Stutz, E. Pectic substances and pectic enzymes (1958), Adv. Enzymol. Relat. Subj. Biochem., 20, 341-382.
[Hirose 1999] Hirose, N.; Kishida, M.; Kawasaki, H.; Sakai, T. Purification and characterization of an endo-polygalacturonase from a mutant of Saccharomyces cerevisiae (1999), Biosci. Biotechnol. Biochem., 63, 1100-1103.
[Gainvors 2000] Gainvors, A.; Nedjaoum, N.; Gognies, S.; Muzart, M.; Nedjma, M.; Belarbi, A. Purification and characterization of acidic endo-polygalacturonase encoded by the PGL1-1 gene from Saccharomyces cerevisiae (2000), FEMS Microbiol. Lett., 183, 131-135.
[Blanco 1998] Blanco, P.; Sieiro, N.M.; Reboredo, N.M.; Villa, T.G. Cloning, molecular characterization, and expression of an endo-polygalacturonase-encoding gene from Saccharomyces cerevisiae IM1-8b (1998), FEMS Microbiol. Lett., 164, 249-255.
[Zheng 1992] Zheng, L.; Heupel, R.C.; dellaPenna, D. The beta subunit of tomato fruit polygalacturonase isoenzyme 1: isolation, characterization, and identification of unique structural features (1992), Plant Cell, 4, 1147-1156.
[Blanco 1994] Blanco, P.; Sieiro, C.; Diaz, A.; Villa, T.G. Production and partial characterization of an endopolygalacturonase from Saccharomyces cerevisiae (1994), Can. J. Microbiol., 40, 974-977.
[Cabanne 2002] Cabanne, C.; Doneche, B. Purification and characterization of two isozymes of polygalacturonase from Botrytis cinerea. Effect of calcium ions on polygalacturonase activity (2002), Microbiol. Res., 157, 183-189.
[Saito 2004] Saito, K.; Takakuwa, N.; Oda, Y. Purification of the extracellular pectinolytic enzyme from the fungus Rhizopus oryzae NBRC 4707 (2004), Microbiol. Res., 159, 83-86.
[Martins 2007] Martins, E.S.; Silva, D.; da Silva, R.; Leite, R.S.; Gomes, E. Purification and characterization of polygalacturonase produced by thermophilic Thermoascus aurantiacus CBMAI-756 in submerged fermentation (2007), Antonie van Leeuwenhoek, 91, 291-299.
[Joubert 2007] Joubert, D.A.; Kars, I.; Wagemakers, L.; Bergmann, C.; Kemp, G.; Vivier, M.A.; van Kan, J.A. A polygalacturonase-inhibiting protein from grapevine reduces the symptoms of the endopolygalacturonase BcPG2 from Botrytis cinerea in Nicotiana benthamiana leaves without any evidence for in vitro interaction (2007), Mol. Plant Microbe Interact., 20, 392-402.
[Deytieux-Belleau 2008] Deytieux-Belleau, C.; Vallet, A.; Doneche, B.; Geny, L. Pectin methylesterase and polygalacturonase in the developing grape skin (2008), Plant Physiol. Biochem., 46, 638-646.
[Mertens 2008] Mertens, J.A.; Burdick, R.C.; Rooney, A.P. Identification, biochemical characterization, and evolution of the Rhizopus oryzae 99-880 polygalacturonase gene family (2008), Fungal Genet. Biol., 45, 1616-1624.
[Farina 2009] Farina, A.; Rocchi, V.; Janni, M.; Benedettelli, S.; De Lorenzo, G.; DOvidio, R. The bean polygalacturonase-inhibiting protein 2 (PvPGIP2) is highly conserved in common bean (Phaseolus vulgaris L.) germplasm and related species (2009), Theor. Appl. Genet., 118, 1371-1379.
[Louw 2010] Louw, C.; Young, P.R.; van Rensburg, P.; Divol, B. Regulation of endo-polygalacturonase activity in Saccharomyces cerevisiae (2010), FEMS Yeast Res., 10, 44-57.
[van Wyk 2010] van Wyk, H.; Divol, B. Recovery of endo-polygalacturonase activity in wine yeast and its effect on wine aroma (2010), FEMS Yeast Res., 10, 58-71.
[Eschstruth 2011] Eschstruth, A.; Divol, B. Comparative characterization of endo-polygalacturonase (Pgu1) from Saccharomyces cerevisiae and Saccharomyces paradoxus under winemaking conditions (2011), Appl. Microbiol. Biotechnol., 91, 623-634.
[Mertens 2011] Mertens, J.A.; Bowman, M.J. Expression and characterization of fifteen Rhizopus oryzae 99-880 polygalacturonase enzymes in Pichia pastoris (2011), Curr. Microbiol., 62, 1173-1178.
[Da Silva Martins 2012] Da Silva Martins, E.; Leite, R.; Da Silva, R.; Gomes, E. Production and characterization of polygalacturonase from thermophilic Thermoascus aurantiacus on submerged fermentation (2012), Ann. Microbiol., 62, 1199-1205.
[Martins 2013] Martins, E. da S.; Leite, R.S.; da Silva, R.; Gomes, E. Purification and properties of polygalacturonase produced by thermophilic fungus Thermoascus aurantiacus CBMAI-756 on solid-state fermentation (2013), Enzyme Res., 2013, 438645.
[Zhang 2014] Zhang, L.; Kars, I.; Essenstam, B.; Liebrand, T.W.; Wagemakers, L.; Elberse, J.; Tagkalaki, P.; Tjoitang, D.; van den Ackerveken, G.; van Kan, J.A. Fungal endopolygalacturonases are recognized as microbe-associated molecular patterns by the Arabidopsis receptor-like protein 'resposiveness to Bortrytis polygalacturonases 1' (2014), Plant Physiol., 164, 352-364.
[Mertens 2016] Mertens, J.; Bowman, M. Kinetic properties of Rhizopus oryzae RPG1 endo-polygalacturonase hydrolyzing galacturonic acid oligomers (2016), Biocatal. Agricult. Biotechnol., 5, 11-16 .
[Sassi 2016] Sassi, A.H.; Tounsi, H.; Trigui-Lahiani, H.; Bouzouita, R.; Romdhane, Z.B.; Gargouri, A. A low-temperature polygalacturonase from P. occitanis characterization and application in juice clarification (2016), Int. J. Biol. Macromol., 91, 158-164 .
[Tounsi 2016] Tounsi, H.; Hadj Sassi, A.; Ben Romdhane, Z.; Lajnef, M.; Dupuy, J.; Lapaillerie, D.; Lomenech, A.; Bonneu, M.; Gargouri, A.; Hadj-Taieb, N. Catalytic properties of a highly thermoactive polygalacturonase from the mesophilic fungus Penicillium occitanis and use in juice clarification (2016), J. Mol. Catal. B, 127, 56-66 .